MNXR199705: leukotriene-C4 synthase

Reaction: PCTR1 + H(+) = (16S,17S)-epoxy-(4Z,7Z,10Z,12E,14E,19Z)-docosahexaenoic acid + glutathione
Mass and charge balanced.
Compounds:
- PCTR1 (MNXM1130516; metacycM:CPD-25483), C32H45N3O9S, charge -2, SMILES CC/C=C\C[C@H](O)[C@@H](/C=C/C=C/C=C\C/C=C\C/C=C\CCC(=O)[O-])SC[C@H](NC(=O)CC[C@H]([NH3+])C(=O)[O-])C(=O)NCC(=O)[O-]
- H(+) (MNXM1; mnx:PROTON), H, charge 1, SMILES [H+]
- (16S,17S)-epoxy-(4Z,7Z,10Z,12E,14E,19Z)-docosahexaenoic acid (MNXM1363829; chebi:140225), C22H30O3, charge 0, SMILES CC/C=C\C[C@@H]1O[C@H]1/C=C/C=C/C=C\C/C=C\C/C=C\CCC(=O)O
- glutathione (MNXM490899; chebi:57925), C10H16N3O6S, charge -1, SMILES [NH3+][C@@H](CCC(=O)N[C@@H](CS)C(=O)NCC(=O)[O-])C(=O)[O-]
EC numbers: 4.4.1.20 (leukotriene-C4 synthase)

The same reaction in each source database:
- MetaCyc RXN-23004: PCTR1 <= (16S,17S)-epoxy-protectin + glutathione
